TYMP: innate immunity interactions
Curated in InnateDB. Organism: Homo sapiens.

ZSCAN20 interacts with TYMP (physical association). anti tag coimmunoprecipitation, epithelial cell, embryonic kidney cell line, PMID 26186194